ornithine carbamoyltransferase (EC 2.1.3.3): catalytic mechanism

Ornithine transcarbamoylase (OTCase) catalyses the formation of citrulline from carbamoyl phosphate (CP) and L-ornithine (ORN) in the urea cycle. Deleterious mutations in the human OTCase gene are associated with clinical hyperammonemia, neurological symptoms or even death. Approximately 140 mutations that result in OTCase-linked disorders have been identified, and several mutant enzymes have been purified and characterized biochemically.
Reference protein: Ornithine transcarbamylase, mitochondrial, OTC (P00480) of Homo sapiens (Human)
Reaction: carbamoyl phosphate(2-) (CHEBI:58228) + L-ornithine (CHEBI:15729) => hydrogenphosphate (CHEBI:43474) + L-citrulline zwitterion (CHEBI:57743)

Mechanism proposal 1 (rating 3 of 3): Here, the protein active site acts to stabilise the intermediates and transition states. The ornithine substrate binds in the neutral form. The amine group initiates a nucleophilic attach on the carbonyl of the carbamoyl phosphate substrate. This forms a tetrahedral intermediate that collapses, eliminating the phosphate product with concomitant deprotonation of the L-citrulline.
Step 1. The ornithine amine initiates a nucleophilic attack on the carbonyl carbon of the carbamic acid phosphate ester in an addition reaction.
Step 2. The oxyanion collapses, eliminating phosphate, which deprotonates the newly formed secondary amine.
Chemical components: bimolecular nucleophilic addition, overall product formed, unimolecular elimination by the conjugate base, intermediate collapse, dephosphorylation, overall reactant used, intermediate formation, proton transfer
References: 1.85-A Resolution Crystal Structure of Human Ornithine Transcarbamoylase Complexed with N-Phosphonacetyl-L-ornithine. CATALYTIC MECHANISM AND CORRELATION WITH INHERITED DEFICIENCY (PMID:9852088); Site-directed mutagenesis of Arg60 and Cys271 in ornithine transcarbamylase from rat liver (PMID:2290837); Crystal structure of human ornithine transcarbamylase complexed with carbamoyl phosphate and L-norvaline at 1.9 ? resolution (PMID:10813810); Crystal structure at 2.8 Å resolution of anabolic ornithine transcarbamylase from Escherichia coli (PMID:9253409)

Mechanism proposal 2 (rating 2 of 3): Cys 303 forms a proton relay system with Asp 263 and the alpha amino group of the ornithine. A tetrahedral intermediate is stabilised by Gln 171, which can form a hydrogen bond to the positive N-delta of ornithine, and by Arg 141, Arg 330 and His 168, which can form hydrogen bonds to the oxyanion that results from nucleophilic attack on the carbonyl. The proton attached to Cys 303 may leave the active site via a chain of ordered water molecules. PMID:9253409 pointed out a similarity between the triad of residues (E.coli numbering) His272, Cys273 and Glu299 are similar to those of the catalytic triads of thiol peptidases. However, use of the template-matching program TESS and the structural alignment program ProFit showed that the RMSD of these fits was very tenuous and the similarity is likely to be coincidental. PMID:9852088 does not believe the catalytic triad is significant. More recently, Sankaranarayanan et al. (PMID:18062991) suggest this is unlikely and that the active site is such that the ornithine binds in the neutral state (see mechanism 2).
Step 1. Cys303 deprotonates the substrate, ornithine, at the terminal amine.
Step 2. The deprotonated amine initiates a nucleophilic attack on the carbonyl carbon of the carbamic acid phosphate ester in an addition reaction.
Step 3. The oxyanion collapses, eliminating phosphate, which deprotonates the newly formed secondary amine.
Step 4. In an inferred return step, Asp263 is deprotonated by water.
Chemical components: bimolecular nucleophilic addition, intermediate terminated, overall product formed, native state of enzyme regenerated, unimolecular elimination by the conjugate base, intermediate collapse, dephosphorylation, overall reactant used, intermediate formation, proton transfer
References: 1.85-A Resolution Crystal Structure of Human Ornithine Transcarbamoylase Complexed with N-Phosphonacetyl-L-ornithine. CATALYTIC MECHANISM AND CORRELATION WITH INHERITED DEFICIENCY (PMID:9852088); Site-directed mutagenesis of Arg60 and Cys271 in ornithine transcarbamylase from rat liver (PMID:2290837); Crystal structure at 2.8 Å resolution of anabolic ornithine transcarbamylase from Escherichia coli (PMID:9253409); Structure of anabolic ornithine carbamoyltransferase fromCampylobacter jejuniat 2.7 Å resolution (PMID:22949186); Crystal structure of human ornithine transcarbamylase complexed with carbamoyl phosphate and L-norvaline at 1.9 ? resolution (PMID:10813810)

Catalytic residues:
- His168 (His168 in PDB 1oth chain A, CATH 3.40.50.1370): electrostatic stabiliser, hydrogen bond donor
- Gln171 (Gln171 in PDB 1oth chain A, CATH 3.40.50.1370): activator, hydrogen bond acceptor
- Arg141 (Arg141 in PDB 1oth chain A, CATH 3.40.50.1370): electrostatic stabiliser, hydrogen bond donor
- Asp263 (Asp263 in PDB 1oth chain A, CATH 3.40.50.1370): activator, electrostatic stabiliser, hydrogen bond acceptor, hydrogen bond donor, proton acceptor, proton donor
- Cys303 (Cys303 in PDB 1oth chain A, CATH 3.40.50.1370): hydrogen bond acceptor, hydrogen bond donor, proton acceptor, proton donor, proton relay
- Arg330 (Arg330 in PDB 1oth chain A, CATH 3.40.50.1370): electrostatic stabiliser, hydrogen bond donor
